Reaction: AH2 (MNXM1105763) + a 3-oxo-Delta(4)-steroid (MNXM735199) = A (MNXM35) + a 3-oxo-5beta-steroid (MNXM725952)
Not balanced or not checked.
Compounds:
- AH2 (MNXM1105763; chebi:17499), H4*, charge 0, SMILES [H][*]([H])([H])[H]
- a 3-oxo-Delta(4)-steroid (MNXM735199; chebi:47909), C19H27O*, charge 0, SMILES [*]C1CCC2C3CCC4=CC(=O)CCC4(C)C3CCC12C
- A (MNXM35; chebi:13193), H4*, charge 0, SMILES [H][*]([H])([H])[H]
- a 3-oxo-5beta-steroid (MNXM725952; chebi:1624), C19H29O*, charge 0, SMILES [*]C1CCC2C3CC[C@@H]4CC(=O)CCC4(C)C3CCC12C

The same reaction in each source database:
- Rhea: a 3-oxo-5beta-steroid + A = a 3-oxo-Delta(4)-steroid + AH2

Names: 3-oxo-5beta-steroid 4-dehydrogenase
EC numbers: 1.3.99.6 (3-oxo-5beta-steroid 4-dehydrogenase)
Source identifiers: Rhea 24172
MetaNetX MNXR166330
